carbon tetrachloride degradation I

Source: MetaCyc pathway diagram

Identifier: PWY-5370

Processes:
1. carbon tetrachloride + A(H2) => chloride + chloroform + A + H+
   catalysed by: methyl-coenzyme M reductase (McrA, McrB, McrG); CamC; E[Co] (AcsD, AcsC)
2. chloroform + A(H2) => chloride + H+ + dichloromethane + A
   catalysed by: E[Co] (AcsD, AcsC); methyl-coenzyme M reductase (McrA, McrB, McrG)
3. A(H2) + dichloromethane => chloride + A + H+ + methyl chloride
   catalysed by: methyl-coenzyme M reductase (McrA, McrB, McrG)
4. methyl chloride + A(H2) => H+ + A + methane + chloride
   catalysed by: methyl-coenzyme M reductase (McrA, McrB, McrG)
